Organism: Prochlorococcus marinus (strain MIT 9312)

Sub-pathway: L-homocysteine from S-adenosyl-L-homocysteine
Step 1 of 1: Adenosylhomocysteinase, gene ahcY (PMT9312_1718), UniProt Q318B6, EC 3.13.2.1
  S-adenosyl-L-homocysteine + H2O = L-homocysteine + adenosine [RHEA:21708]
  Cofactors: NAD(+)
  Location: Cytoplasm
  Evidence for the pathway: by sequence model

Pathway: L-homocysteine biosynthesis (amino-acid biosynthesis) in Prochlorococcus marinus (strain MIT 9312).
